Curated chemical-gene interactions, Comparative Toxicogenomics Database
Organism: organism not stated

Interactions in context:
- the compound binds to and results in decreased activity of PTAFR protein (PMID 10087035)

Compound: 3,5-dimethyl-2-(3-pyridyl)thiazolidin-4-one (MeSH C065776)
